SynGO synapse annotation of Rpl17
Organism: Mus musculus
Type: Gene Ontology causal activity model
Rationale: 18/5/2018 Pim rule: NAS_CPLX_1 rationale: Ribosomes are present in the axonal compartment (Fig.1, RL22 used as marker protein using the RiboTag mouse line; electron and fluorescence microscopy) and protein translation is shown to occur in this compartment (PMID:27321671). RL17 is a generally accepted constituent of the ribosome. No functions of RL17 are known independent from the ribosomal complex. Inference to term "translation (GO:0006412)" occurs_in "presynapse (GO:0098793)" is trivial. C_ref CC: SynGO ID #1681 ("presynaptic ribosome") P_inf CC: SynGO ID #3144, #605 P_inf CC additional: - Bayes et al.(2012), PMID:23071613, TableS1, prep:psd - Distler et al.(2014), PMID:25211037, Table S1, prep:synapse Complex membership: RL17 protein is a fixed member of the 60S ribosomal subunit complex. - Shown in crystal structure (PMID:28138070, see Fig.1, name: ul22) - GO annotations to "structural constituent of ribosome (GO:0003735)" (ISO and IEA). Experimental description: "In-depth protein profiling of the postsynaptic density from mouse hippocampus using data-independent acquisition proteomics."
Gene products: Rpl17

Annotated activities:
1. activity of Rpl17 [author statement without traceable support: PMID 25211037]
   part of: translation at presynapse [PMID 25211037]